Unique glucose metabolic characteristics in GCC may have potential as targets for cancer therapy
A Combined Proteomics and Metabolomics Profiling of Gastric Cardia Cancer Reveals Characteristic Dysregulations in Glucose Metabolism. Zhen Cai, et al. Mol Cell Proteomics. 2010 Dec;9(12):2617-2628. PMC3101851, Fig. 5

Unique glucose metabolic characteristics in GCC may have potential as targets for cancer therapy. A, the fingerprint map of the glucose metabolic network in GCC highlighting those enzymes and metabolic intermediates that are dysregulated. B, normal cells preferred the Krebs cycle and oxidative phosphorylation (OXPHOS) compared with anaerobic respiration. This favored pathway is controlled by the high activity of PDH and relatively low activity of LDH (left). GCC cells not only favor glycolysis by up-regulating the enzymes involved but also strongly prefer anaerobic respiration with production of prominent lactic acids rather than the Krebs cycle and oxidative phosphorylation because of activating LDH and suppressing PDH (middle). This divergence between GCC and normal tissues will give us new therapeutic opportunities (right). GAP, glyceraldehyde 3-phosphate; Lac, lactic acid; Pyr, pyruvate.
